Caption: PD is characterized by elevated oxidative stress and accumulation of misfolded proteins such as α-synuclein. H2S mediates sulfhydration of the E3-ubiquitin ligase, parkin, which increases its catalytic activity and results in clearance of toxic proteins. In PD, this pathway is impaired by suboptimal sulfhydration of parkin and accumulation of parkin substrates. Neuroprotection mediated by H2S donors in PD therapy act in multiple ways. H2S scavenges reactive nitrogen species (RNS) and reactive oxygen species (ROS) either directly or indirectly by the activation of antioxidant defense pathways such as those regulated by Nrf2. Sulfhydration of Kelch-like ECH-associated protein 1 (Keap1), the inhibitor of Nrf2, causes their dissociation to facilitate nuclear translocation of Nrf2 and transcription of its target genes involved in maintenance of redox homeostasis. Another mode by which H2S protects cells is by maintenance of mitochondrial function, which is affected in PD.
Paper: Gasotransmitter Hydrogen Sulfide Signaling in Neuronal Health and Disease. Bindu D. Paul, et al. Biochem Pharmacol. ;149:101-109. PMC5868969, F3
Pathway figure: Gasotransmitter Hydrogen Sulfide Signaling in Neuronal Health and Disease
